Molecular mechanisms of type 2 diabetes cardiomyopathy associated remodeling and fibrosis
Molecular Mechanisms of Type 2 Diabetes-Related Heart Disease and Therapeutic Insights. German Camilo Giraldo-Gonzalez, et al. Int J Mol Sci. 2025 May;26(10). PMC12111323, F3

Molecular mechanisms of type 2 diabetes cardiomyopathy associated remodeling and fibrosis. The initial endothelial dysfunction due to chronic hyperglycemia and insulin resistance leads to NO depletion and loss of vasorelaxation capabilities. Additionally, the disruption of the endothelial cell adhesion process favors increased vascular permeability, which allows the migration of M1 macrophages and leukocytes that promote myocardial interstitial inflammation and increased ET-1 signaling. The M1 macrophages secrete pro-inflammatory signals that promote cardiomyocyte apoptosis and DAMPs release converging in an overactivated TGF-β/smad pathway, which leads to myocardial remodeling with ECM degradation and subsequent fibrosis, thereby producing diastolic dysfunction (HFpEF). The RASS affected due to chronic hyperglycemia increases the stimulation of cardiac remodeling pathways through BNP, ANP, and PKC expression in cardiomyocytes. The diabetic cardiomyocyte with decreased expression of GLUT4 satisfies its energy demand through fatty acids but with increased ceramides and acylcarnitine synthesis that produce lipotoxicity, which inhibits autophagy and perpetuates dysfunctional receptors and other critical proteins for cardiomyocyte contractility. Mitochondrial stress, due to fatty acid oxidation, induces ROS and DAG production with consequent RAGE and PKC activation with secondary inflammatory signals increased expression. All these cellular events converge in the dysfunction of calcium intracellular handling with deficient contractile function and the hallmarks of HFpEF. NO: Nitric Oxide; ET-1: Endothelin-1; MLC: Myosin Light Chain; DAMP: Damage Associated Molecular Patterns; MHC: Myosin Heavy Chain; PKC: Protein Kinase C; BNP: Brain Natriuretic Peptide; ANP: Atrial Natriuretic Peptide; TFG-β: Transforming Growth Factor Beta; TNF-α: Tumoral Necrosis Factor Alfa; DAG: Diacylglycerol; SERCA: Sarcoplasmic/Endoplasmic Reticulum Ca2+-ATPase; ROS: Reactive Oxygen Species; RAAS: Renin-Angiotensin-Aldosterone System
